Bmp1-monobromopyrrole-2-carboxylate (cpd36527) in ModelSEED biochemistry

formula C19H28BrN4O9PR2S, charge 0; SMILES *[NH2+][C@@H](COP(=O)([O-])OCC(C)(C)[C@@H](O)C(=O)NCCC(=O)NCCSC(=O)c1ccc(Br)[nH]1)C(*)=O

Synonyms: O-[S-(5-bromopyrrole-2-carbonyl)pantetheine-4'-phosphoryl]serine residue; a 5-bromo-1H-pyrrole-2-carbonyl-[Bmp1 prolyl-carrier protein]

MetaCyc Bmp1-monobromopyrrole-2-carboxylate; ChEBI 140454

Formed in:
- O2 + H+ + HBr + FADH2 + Bmp1-pyrrole-2-carboxylate <=> 2 H2O + FAD + Bmp1-monobromopyrrole-2-carboxylate (rxn45851)
Consumed in:
- O2 + H+ + HBr + FADH2 + Bmp1-monobromopyrrole-2-carboxylate <=> 2 H2O + FAD + Bmp1-dibromopyrrole-2-carboxylate (rxn40968)